Organism: Mus musculus
Assembly: Homotrimer

Components:
1. Col23a1 (Collagen alpha-1(XXIII) chain, UniProt Q8K4G2), 3 copies

Evidence: biological system reconstruction evidence based on inference from background scientific knowledge used in manual assertion (ECO:0005547)
References: PMID 1916105, PMID 17876790

Complex: Collagen type XXIII trimer
Complex Portal accession: CPX-3005
Also called: Type XXIII collagen

Type II orientated transmembrane collagen.

Properties: Triple-helices consisting of about 1000 amino acids per chain forming a coiled coil structure. Each polypeptide forms a left-handed helix in which every third residue, glycine, comes into the centre of the superhelix.

Gene Ontology: extracellular matrix structural constituent (GO:0005201); collagen type XXIII trimer (GO:1990322)